UDP-N-acetyl-alpha-D-glucosamine biosynthesis in Mesorhizobium japonicum (strain LMG 29417 / CECT 9101 / MAFF 303099) (Mesorhizobium loti (strain MAFF 303099))

Class: Nucleotide-sugar biosynthesis

Sub-pathway: N-acetyl-alpha-D-glucosamine 1-phosphate from alpha-D-glucosamine 6-phosphate (route II)
Step 2 of 2: Bifunctional protein GlmU, gene glmU (mll0836), UniProt Q98LX2, EC 2.7.7.23, 2.3.1.157
  alpha-D-glucosamine 1-phosphate + acetyl-CoA = N-acetyl-alpha-D-glucosamine 1-phosphate + CoA + H(+) [RHEA:13725]
  N-acetyl-alpha-D-glucosamine 1-phosphate + UTP + H(+) = UDP-N-acetyl-alpha-D-glucosamine + diphosphate [RHEA:13509]
  Cofactors: Mg(2+)
  Location: Cytoplasm
  Evidence for the pathway: by sequence model

Sub-pathway: UDP-N-acetyl-alpha-D-glucosamine from N-acetyl-alpha-D-glucosamine 1-phosphate
Step 1 of 1: Bifunctional protein GlmU, gene glmU (mll0836), UniProt Q98LX2, EC 2.7.7.23, 2.3.1.157
  alpha-D-glucosamine 1-phosphate + acetyl-CoA = N-acetyl-alpha-D-glucosamine 1-phosphate + CoA + H(+) [RHEA:13725]
  N-acetyl-alpha-D-glucosamine 1-phosphate + UTP + H(+) = UDP-N-acetyl-alpha-D-glucosamine + diphosphate [RHEA:13509]
  Cofactors: Mg(2+)
  Location: Cytoplasm
  Function: Catalyzes the last two sequential reactions in the de novo biosynthetic pathway for UDP-N-acetylglucosamine (UDP-GlcNAc). The C-terminal domain catalyzes the transfer of acetyl group from acetyl coenzyme A to glucosamine-1-phosphate (GlcN-1-P) to produce N-acetylglucosamine-1-phosphate (GlcNAc-1-P), which is converted into UDP-GlcNAc by the transfer of uridine 5-monophosphate (from uridine 5-triphosphate), a reaction catalyzed by the N-terminal domain.
  Evidence for the pathway: by sequence model
